PPA2 (SGD:S000004880)
GO-CAM causal activity model. Organism: Saccharomyces cerevisiae S288C.

Annotated activities:
- PPA2 has inorganic diphosphate phosphatase activity [PMID 1648084]
- PPA2 acts in aerobic respiration [PMID 1648084]
Other statements:
- PPA2 (located in mitochondrion) [PMID 16823961]